Curated chemical-gene interactions, Comparative Toxicogenomics Database
Organism: Mus musculus

The compound results in decreased phosphorylation of protein:
- Mapk1, Mapk3, Mapk9 (PMID 30874838)
- Mapk8 (PMID 32694992)

The compound results in increased expression of mRNA:
- Amh, Bmp15, Gdf9 (PMID 34925699)

The compound results in increased expression of protein:
- Hmox1, Nfe2l2 (PMID 32694992)
- Runx2 (PMID 33833684)

The compound results in decreased secretion of protein:
- Il1b, Il6, Tnf (PMID 30874838)

The compound results in decreased expression of protein:
- Mmp13, Mmp2, Mmp3 (PMID 30874838)

The compound results in decreased expression of mRNA:
- Il2 (PMID 34925699)

Interactions in context:
- the compound inhibits the reaction [LEP gene mutant form affects the expression of ACADM mRNA] (PMID 36105184)
- the compound inhibits the reaction [Galactose results in increased activity of ACHE protein] (PMID 36638877)
- the compound inhibits the reaction [Methylmercury Compounds results in increased secretion of ADIPOQ protein] (PMID 31195622)
- the compound inhibits the reaction [TNF protein results in decreased expression of BGLAP protein] (PMID 33833684)
- the compound results in increased expression of and results in increased secretion of BGLAP protein (PMID 33833684)
- the compound inhibits the reaction [TNFSF11 protein results in decreased expression of CAT mRNA] (PMID 32694992)
- the compound inhibits the reaction [TNFSF11 protein results in increased expression of CD40 mRNA] (PMID 32694992)
- the compound inhibits the reaction [TNF protein results in decreased expression of CTNNB1 protein] (PMID 33833684)
- the compound inhibits the reaction [TNFSF11 protein results in increased expression of CTSK mRNA] (PMID 32694992)
- the compound inhibits the reaction [LEP gene mutant form affects the expression of CYP1A2 mRNA] (PMID 36105184)
- the compound inhibits the reaction [LEP gene mutant form affects the expression of CYP2C70 mRNA] (PMID 36105184)
- the compound inhibits the reaction [LEP gene mutant form affects the expression of CYP4F14 mRNA] (PMID 36105184)
- the compound inhibits the reaction [LEP gene mutant form affects the expression of DHCR7 mRNA] (PMID 36105184)
- the compound inhibits the reaction [LEP gene mutant form affects the expression of EBP mRNA] (PMID 36105184)
- the compound inhibits the reaction [EGF protein results in increased phosphorylation of and results in increased activity of EGFR protein] (PMID 16353237)
- the compound inhibits the reaction [EGF protein results in increased phosphorylation of MAPK1 protein] (PMID 16353237)
- the compound inhibits the reaction [EGF protein results in increased phosphorylation of MAPK3 protein] (PMID 16353237)
- the compound inhibits the reaction [LEP gene mutant form affects the expression of ELOVL1 mRNA] (PMID 36105184)
- the compound inhibits the reaction [LEP gene mutant form affects the expression of FABP4 mRNA] (PMID 36105184)
- the compound inhibits the reaction [LEP gene mutant form affects the expression of FADS1 mRNA] (PMID 36105184)
- the compound inhibits the reaction [LEP gene mutant form affects the expression of FDFT1 mRNA] (PMID 36105184)
- the compound inhibits the reaction [Galactose results in decreased expression of GPX1 mRNA] (PMID 36638877)
- the compound inhibits the reaction [TNFSF11 protein results in decreased expression of GPX1 mRNA] (PMID 32694992)
- the compound inhibits the reaction [TNFSF11 protein results in decreased expression of HMOX1 mRNA] (PMID 32694992)
- the compound results in increased expression of and results in increased secretion of IL10 protein (PMID 33833684)
- the compound inhibits the reaction [lipopolysaccharide, E coli O55-B5 results in increased expression of IL1B mRNA] (PMID 27871911)
- the compound inhibits the reaction [lipopolysaccharide, E coli O55-B5 results in increased secretion of IL1B protein] (PMID 27871911)
- the compound inhibits the reaction [lipopolysaccharide, E coli O55-B5 results in increased expression of IL6 mRNA] (PMID 27871911)
- the compound inhibits the reaction [lipopolysaccharide, E coli O55-B5 results in increased secretion of IL6 protein] (PMID 27871911)
- the compound inhibits the reaction [lipopolysaccharide, E coli O55-B5 results in increased phosphorylation of JUN protein] (PMID 27871911)
- the compound inhibits the reaction [LEP gene mutant form affects the expression of LPL mRNA] (PMID 36105184)
- the compound inhibits the reaction [LEP gene mutant form affects the expression of PLIN4 mRNA] (PMID 36105184)
- the compound inhibits the reaction [LEP gene mutant form affects the expression of PPARD mRNA] (PMID 36105184)
- the compound inhibits the reaction [LEP gene mutant form affects the expression of SCD1 mRNA] (PMID 36105184)
- the compound inhibits the reaction [LEP gene mutant form affects the expression of TECR mRNA] (PMID 36105184)
- the compound inhibits the reaction [LEP gene mutant form affects the expression of TM7SF2 mRNA] (PMID 36105184)
- the compound inhibits the reaction [TNF protein results in decreased phosphorylation of MAPK1 protein] (PMID 33833684)
- the compound inhibits the reaction [TNF protein results in decreased phosphorylation of MAPK3 protein] (PMID 33833684)
- the compound inhibits the reaction [lipopolysaccharide, E coli O55-B5 results in increased phosphorylation of MAPK8 protein] (PMID 27871911)
- the compound inhibits the reaction [TNFSF11 protein results in increased expression of MMP9 mRNA] (PMID 32694992)
- the compound inhibits the reaction [Galactose results in decreased expression of NFE2L2 mRNA] (PMID 36638877)
- the compound inhibits the reaction [TNFSF11 protein results in decreased expression of NFE2L2 mRNA] (PMID 32694992)
- the compound results in increased expression of and affects the localization of NFE2L2 protein (PMID 32694992)
- [the compound results in increased expression of NFE2L2 protein] inhibits the reaction [TNFSF11 protein results in increased abundance of Reactive Oxygen Species] (PMID 32694992)
- [the compound results in increased expression of NFE2L2 protein] which results in decreased abundance of Reactive Oxygen Species (PMID 32694992)
- the compound inhibits the reaction [Galactose results in decreased expression of PRDX2 mRNA] (PMID 36638877)
- the compound inhibits the reaction [lipopolysaccharide, E coli O55-B5 affects the localization of RELA protein] (PMID 27871911)
- the compound results in decreased expression of and affects the localization of RELA protein (PMID 30874838)
- the compound inhibits the reaction [Methylmercury Compounds results in increased secretion of RETN protein] (PMID 31195622)
- the compound inhibits the reaction [TNF protein results in decreased expression of RUNX2 protein] (PMID 33833684)
- the compound inhibits the reaction [Galactose results in decreased expression of SOD1 mRNA] (PMID 36638877)
- the compound inhibits the reaction [TNF protein results in decreased expression of SP7 protein] (PMID 33833684)
- the compound inhibits the reaction [lipopolysaccharide, E coli O55-B5 results in increased expression of TNF mRNA] (PMID 27871911)
- the compound inhibits the reaction [lipopolysaccharide, E coli O55-B5 results in increased secretion of TNF protein] (PMID 27871911)
- the compound results in decreased expression of and results in decreased secretion of TNF protein (PMID 33833684)

Effects on cell and tissue processes:
- the compound results in decreased aging, in Ovary (PMID 34925699)
- the compound results in increased bone growth, in Femur, Cancellous Bone (PMID 33833684)
- the compound inhibits the reaction [TNF protein results in decreased bone mineralization], in Skull, Osteoblasts, Cell Line (PMID 33833684)
- the compound inhibits the reaction [Methylmercury Compounds results in decreased cell morphogenesis], in 3T3-L1 Cells (PMID 31195622)
- the compound results in decreased epidermal growth factor receptor signaling pathway, in Epidermal Cells, Cell Line (PMID 16353237)
- the compound results in increased estrous cycle, in Ovary (PMID 34925699)
- the compound inhibits the reaction [Methylmercury Compounds results in decreased fat cell differentiation], in 3T3-L1 Cells (PMID 31195622)
- the compound results in decreased I-kappaB phosphorylation, in Synovial Membrane (PMID 30874838)
- [the compound results in decreased induction by virus of host cytokine production] which results in decreased secretion of IL1B protein, in Skin (PMID 37651426)
- [the compound results in decreased induction by virus of host cytokine production] which results in decreased secretion of IL6 protein, in Skin (PMID 37651426)
- [the compound results in decreased induction by virus of host cytokine production] which results in decreased secretion of TNF protein, in Skin (PMID 37651426)
- the compound inhibits the reaction [Galactose results in decreased learning or memory], in Brain (PMID 36638877)
- the compound inhibits the reaction [Methylmercury Compounds results in decreased lipid droplet formation], in 3T3-L1 Cells, Lipid Droplets (PMID 31195622)
- the compound inhibits the reaction [[Methylmercury Compounds results in increased membrane lipid catabolic process] which results in increased secretion of and results in increased abundance of 4-hydroxy-2-nonenal], in 3T3-L1 Cells (PMID 31195622)
- [the compound results in increased negative regulation of reactive oxygen species biosynthetic process] which results in decreased abundance of Reactive Oxygen Species, in Ovary (PMID 34925699)
- the compound inhibits the reaction [TNF protein results in decreased osteoblast differentiation], in Skull, Osteoblasts, Cell Line (PMID 33833684)
- the compound results in decreased osteoclast development, in Femur, Cancellous Bone (PMID 32694992)
- the compound results in increased ovulation cycle process, in Ovary (PMID 34925699)
- the compound inhibits the reaction [lipopolysaccharide, E coli O55-B5 results in increased positive regulation of cytokine production involved in inflammatory response], in Lung (PMID 27871911)
- the compound inhibits the reaction [lipopolysaccharide, E coli O55-B5 results in increased positive regulation of cytokine production involved in inflammatory response], in RAW 264.7 Cells (PMID 27871911)
- the compound inhibits the reaction [lipopolysaccharide, E coli O55-B5 results in increased positive regulation of cytokine production involved in inflammatory response], in Lung, Serum (PMID 27871911)
- the compound results in increased positive regulation of oocyte development, in Oocytes (PMID 34925699)
- the compound inhibits the reaction [TNFSF11 protein results in increased positive regulation of osteoclast development], in Femur, Tibia, Bone Marrow, Macrophages, Cells, Cultured (PMID 32694992)
- the compound inhibits the reaction [[TNFSF11 protein results in increased positive regulation of reactive oxygen species biosynthetic process] which results in increased abundance of Reactive Oxygen Species], in Femur, Tibia, Bone Marrow, Macrophages, Cells, Cultured (PMID 32694992)
- [the compound results in increased expression of NFE2L2 protein] inhibits the reaction [[TNFSF11 protein results in increased positive regulation of reactive oxygen species biosynthetic process] which results in increased abundance of Reactive Oxygen Species], in Femur, Tibia, Bone Marrow, Macrophages, Cells, Cultured (PMID 32694992)
- the compound results in increased reproductive process, in Ovary (PMID 34925699)

Compound: theaflavin-3,3'-digallate (MeSH C585473)
